# Alkyldiaminoethylglycine hydrochloride (JAN)
KEGG drug D04734
Also called: Alkylpolyaminoethylglycine hydrochloride; Tego (TN)

## Properties
  Formula: C6H14N3O2R. HCl

## Efficacy
  Disinfectant (topical)

## Classification
  Therapeutic category of drugs in Japan > 2  Agents affecting individual organs > 26  Epidermides > 261  Antimicrobial agents > 2619  Others
  Risk category of Japanese OTC drugs > Third-class OTC drugs > Inorganic and organic chemicals > Alkyldiaminoethylglycine hydrochloride

## Comment
  R = C8H17 - C16H33
  Same as: C18370
  Therapeutic category: 2619
  Product: D04734<JP>

## Cross-references
  PubChem: 17398152
  ChEBI: 81709
